Ndufs4 PMID:29501746
GO-CAM causal activity model. Organism: Mus musculus.

Activities:
1. NADH dehydrogenase (ubiquinone) activity, enabled by Ndufs4 [mutant phenotype: PMID 29501746]
   is causally upstream of or within response to injury involved in regulation of muscle adaptation [mutant phenotype: PMID 29501746]; reactive oxygen species metabolic process [mutant phenotype: PMID 29501746]

Gene products: Ndufs4